Organism: Salinispora tropica (strain ATCC BAA-916 / DSM 44818 / JCM 13857 / NBRC 105044 / CNB-440)

Sub-pathway: L-tryptophan from chorismate
Step 2 of 5: Anthranilate phosphoribosyltransferase, gene trpD (Strop_3298), UniProt A4X9Z2, EC 2.4.2.18
  N-(5-phospho-beta-D-ribosyl)anthranilate + diphosphate = 5-phospho-alpha-D-ribose 1-diphosphate + anthranilate [RHEA:11768]
  Cofactors: Mg(2+)
  Function: Catalyzes the transfer of the phosphoribosyl group of 5-phosphorylribose-1-pyrophosphate (PRPP) to anthranilate to yield N-(5'-phosphoribosyl)-anthranilate (PRA).
  Evidence for the pathway: by sequence model
Step 5 of 5: Tryptophan synthase alpha chain, gene trpA (Strop_3170), UniProt A4X9N0, EC 4.2.1.20
  (1S,2R)-1-C-(indol-3-yl)glycerol 3-phosphate + L-serine = D-glyceraldehyde 3-phosphate + L-tryptophan + H2O [RHEA:10532]
  Evidence for the pathway: by sequence model

Pathway: L-tryptophan biosynthesis (amino-acid biosynthesis) in Salinispora tropica (strain ATCC BAA-916 / DSM 44818 / JCM 13857 / NBRC 105044 / CNB-440).
